Pathway figure: Teosinte (Zea mays ssp parviglumis) growth and transcriptomic response to weed stress identifies similarities and differences between varieties and with modern maize varieties
Paper: Teosinte (Zea mays ssp parviglumis) growth and transcriptomic response to weed stress identifies similarities and differences between varieties and with modern maize varieties. S. A. Bruggeman, et al. PLoS One. 2020;15(8):e0237715. PMC7444550, F3
Possible Homo sapiens genes, matched automatically to the figure's text: ABCA4, SUCO, CCR1, CRISP2

Caption: Illustration of up-regulated significant genes in Ames 21789 and their interaction with the lignification network. Visualized using Pathway Studio.
